poly-γ-D-glutamate biosynthesis

Organisms with evidence: Bacillus anthracis
Source: MetaCyc
The source copy stores no step order; order and directions below are inferred from shared metabolites.

Steps:
1. poly-γ-D-glutamate + L-glutamate + ATP <=> poly-γ-D-glutamate + ADP + phosphate (RXN-12798)
   enzyme: poly-γ-D-glutamate synthase [Bacillus anthracis], encoded by capE (pXO2-54) + capC (pXO2-57) + capB (pXO2-58) + capA (pXO2-56)
2. reaction without a stored equation (TRANS-RXN-1550)
3. reaction without a stored equation (RXN-23852)
4. reaction without a stored equation (RXN-23853)

Genes (4): capE, capC, capB, capA

Identifier: PWY-8439
Synonyms: poly-γ-D-glutamate biosynthesis
Pathway class: Cell Wall Biosynthesis
Expected taxonomic range: Natrialbaceae; Bacillota
